RHEA:82731: 2alpha-hydroxyisomotiol + acetyl-CoA = 2alpha-acetoxyisomotiol + CoA

Participants:
- 2alpha-hydroxyisomotiol [2α-hydroxyisomotiol]: CHEBI:232472; formula C30H50O2, charge 0; SMILES CC(C)[C@H]1CC[C@@H]2[C@]1(C)CC[C@]1(C)C3=C(CC[C@@]21C)[C@@]1(C)C[C@@H](O)[C@H](O)C(C)(C)[C@@H]1CC3
- acetyl-CoA [acetyl-CoA(4−)]: CHEBI:57288; formula C23H34N7O17P3S, charge -4; SMILES CC(=O)SCCNC(=O)CCNC(=O)[C@H](O)C(C)(C)COP(=O)([O-])OP(=O)([O-])OC[C@H]1O[C@@H](n2cnc3c(N)ncnc32)[C@H](O)[C@@H]1OP(=O)([O-])[O-]
- 2alpha-acetoxyisomotiol [2α-acetoxyisomotiol]: CHEBI:232473; formula C32H52O3, charge 0; SMILES CC(=O)O[C@@H]1C[C@]2(C)C3=C(CC[C@H]2C(C)(C)[C@H]1O)[C@@]1(C)CC[C@]2(C)[C@@H](C(C)C)CC[C@H]2[C@]1(C)CC3
- CoA [coenzyme A(4−)]: CHEBI:57287; formula C21H32N7O16P3S, charge -4; SMILES CC(C)(COP(=O)([O-])OP(=O)([O-])OC[C@H]1O[C@@H](n2cnc3c(N)ncnc32)[C@H](O)[C@@H]1OP(=O)([O-])[O-])[C@@H](O)C(=O)NCCC(=O)NCCS
Reaction SMILES (left to right): [H][C@@]12CC[C@H](C(C)C)[C@@]1(C)CC[C@]1(C)C3=C(CC[C@@]21C)[C@@]1(C)C[C@@H](O)[C@H](O)C(C)(C)[C@]1([H])CC3.CC(=O)SCCNC(=O)CCNC(=O)[C@H](O)C(C)(C)COP(=O)([O-])OP(=O)([O-])OC[C@H]1O[C@@H](N2C=NC3=C2N=CN=C3N)[C@H](O)[C@@H]1OP(=O)([O-])[O-]>>[H][C@@]12CC[C@H](C(C)C)[C@@]1(C)CC[C@]1(C)C3=C(CC[C@@]21C)[C@@]1(C)C[C@@H](OC(C)=O)[C@H](O)C(C)(C)[C@]1([H])CC3.CC(C)(COP(=O)([O-])OP(=O)([O-])OC[C@H]1O[C@@H](N2C=NC3=C2N=CN=C3N)[C@H](O)[C@@H]1OP(=O)([O-])[O-])[C@@H](O)C(=O)NCCC(=O)NCCS
Status: preliminary, chemically balanced.
Comment: Compound CHEBI:232473 is not detected, but is proposed to exist.

Literature: PMID:38654452
